N-desmethylequisetin (cpd31635) in ModelSEED biochemistry

formula C21H28NO4, charge -1, mass 359.464; SMILES C/C=C/[C@@H]1C=C[C@@H]2C[C@H](C)CC[C@H]2[C@]1(C)/C([O-])=C1/C(=O)N[C@@H](CO)C1=O; InChIKey TYCWBBBQIATAJE-GEZPOGBYSA-M

Synonyms: trichosetin

MetaCyc CPD-17993

Formed in:
- ATP + L-Serine + CPD-17994 <=> PPi + AMP + H+ + ACP + N-desmethylequisetin (rxn48473)
- Dieckmann product <=> N-desmethylequisetin (rxn57606)
Consumed in:
- S-Adenosyl-L-methionine + N-desmethylequisetin <=> S-Adenosyl-homocysteine + H+ + equisetin (rxn46491)